L-valine biosynthesis in Pseudomonas syringae pv. syringae (strain B728a)

Class: Amino-acid biosynthesis

Sub-pathway: L-valine from pyruvate
Step 2 of 4: Ketol-acid reductoisomerase (NADP(+)), gene ilvC (Psyr_0848), UniProt Q4ZY66, EC 1.1.1.86
  (2R)-2,3-dihydroxy-3-methylbutanoate + NADP(+) = (2S)-2-acetolactate + NADPH + H(+) [RHEA:22068]
  (2R,3R)-2,3-dihydroxy-3-methylpentanoate + NADP(+) = (S)-2-ethyl-2-hydroxy-3-oxobutanoate + NADPH + H(+) [RHEA:13493]
  Cofactors: Mg(2+)
  Function: Involved in the biosynthesis of branched-chain amino acids (BCAA). Catalyzes an alkyl-migration followed by a ketol-acid reduction of (S)-2-acetolactate (S2AL) to yield (R)-2,3-dihydroxy-isovalerate. In the isomerase reaction, S2AL is rearranged via a Mg-dependent methyl migration to produce 3-hydroxy-3-methyl-2-ketobutyrate (HMKB). In the reductase reaction, this 2-ketoacid undergoes a metal-dependent reduction by NADPH to yield (R)-2,3-dihydroxy-isovalerate.
  Evidence for the pathway: by sequence model
Step 3 of 4: Dihydroxy-acid dehydratase, gene ilvD (Psyr_0469), UniProt Q4ZZ83, EC 4.2.1.9
  (2R)-2,3-dihydroxy-3-methylbutanoate => 3-methyl-2-oxobutanoate + H2O [RHEA:24809]
  (2R,3R)-2,3-dihydroxy-3-methylpentanoate => (S)-3-methyl-2-oxopentanoate + H2O [RHEA:27694]
  Cofactors: [2Fe-2S] cluster, Mg(2+)
  Function: Functions in the biosynthesis of branched-chain amino acids. Catalyzes the dehydration of (2R,3R)-2,3-dihydroxy-3-methylpentanoate (2,3-dihydroxy-3-methylvalerate) into 2-oxo-3-methylpentanoate (2-oxo-3-methylvalerate) and of (2R)-2,3-dihydroxy-3-methylbutanoate (2,3-dihydroxyisovalerate) into 2-oxo-3-methylbutanoate (2-oxoisovalerate), the penultimate precursor to L-isoleucine and L-valine, respectively.
  Evidence for the pathway: by sequence model
